Rbm38: innate immunity interactions
Curated in InnateDB. Organism: Mus musculus.

Complex of 291 interactors (physical association; G3bp1 rna, Mug1 rna, Sepsecs rna, Kif24 rna, Rtn3 rna, Tmem210 rna, Bpifb5 rna, Bcas1 rna, Mamld1 rna, 4933411K16Rik rna, Mfge8 rna, Tead3 rna, Cope rna, P4htm rna, Dnttip1 rna, Rab11fip2 rna, Dnajc10 rna, Src rna, Fbxo28 rna, Fstl4 rna, Mrpl15 rna, Zc3h10 rna, Mob3b rna, Mt4 rna, Bdkrb1 rna, Hmox1 rna, 6030452D12Rik rna, Ubr3 rna, Ikbke rna, Ctnna1 rna, Dcaf7 rna, Kndc1 rna, Camk1g rna, Dcaf5 rna, Hira rna, Ranbp2 rna, Kpnb1 rna, Mink1 rna, BC025446 rna, 1700019G17Rik rna, Ddx17 rna, Taar9 rna, Pgf rna, Mapk8ip2 rna, Rps2 rna, Slc25a4 rna, Chid1 rna, Slc25a1 rna, Pycrl rna, Tmprss3 rna, Gm6460 rna, Draxin rna, Tnxb rna, Fus rna, Rangap1 rna, Stk17b rna, Gtpbp6 rna, Fgfr4 rna, Miox rna, 2310061C15Rik rna, Tnrc6c rna, Nlrc5 rna, Epn1 rna, Dlst rna, Neu1 rna, Asb13 rna, Rere rna, Luc7l2 rna, Srsf1 rna, Ccnc rna, Ebf4 rna, Chd4 rna, Mknk2 rna, Hadh rna, Scarf2 rna, 2310036O22Rik rna, Acsf2 rna, Cxcr4 rna, Ddi2 rna, Mtch2 rna, Zfp692 rna, Ifngr2 rna, March6 rna, Rundc3a rna, Snhg3 rna, Kpna2 rna, Sox15 rna, BC005537 rna, Hdac10 rna, Pcsk7 rna, Npm3 rna, Pfkl rna, Gabarap rna, Serpina10 rna, Ddx51 rna, Sdk2 rna, Csnk1g2 rna, Pi4ka rna, Rnf115 rna, Sumo3 rna, Gnpat rna, Masp2 rna, Tbrg4 rna, Vamp2 rna, Sdf2l1 rna, Alg9 rna, Cth rna, Parvg rna, Tssk5 rna, Sh3rf1 rna, Zranb2 rna, Sec24c rna, Recql5 rna, Psmd6 rna, Parl rna, Rsl24d1 rna, Rnf5 rna, Mdn1 rna, Rab4b rna, Rexo1 rna, Thumpd3 rna, Atp13a2 rna, Pou2af1 rna, Timm23 rna, Chd3 rna, Tmbim6 rna, Ifrd2 rna, Srsf5 rna, Gnas rna, Smg5 rna, Hnrnpab rna, Mal rna, Pex19 rna, Srpr rna, Rnf4 rna, Olfr1163 rna, Traf2 rna, Bap1 rna, Aspa rna, Shisa5 rna, Acaca rna, Ddx50 rna, Olfr684 rna, Rbx1 rna, Coq6 rna, Dtnb rna, Eif4g1 rna, Morc2a rna, Opn5 rna, Anapc2 rna, Lrrc33 rna, Rabggtb rna, Pdia6 rna, Tcf3 rna, Glt8d1 rna, Wdr61 rna, Inhbb rna, Adnp2 rna, Ilf3 rna, Ubp1 rna, Ranbp3 rna, R3hdm1 rna, Mcm7 rna, Xrn2 rna, Hiat1 rna, Mcm4 rna, Pa2g4 rna, P2rx4 rna, Dand5 rna, Slc29a1 rna, Elovl1 rna, Ccna2 rna, Rbm38 rna, Dtymk rna, Appbp2 rna, ORF61 rna, Mef2d rna, Mkrn1 rna, Tkt rna, Ddx49 rna, Dgkz rna, Amy1 rna, Nat10 rna, Ankzf1 rna, Cabin1 rna, Ptp4a2 rna, Lactb2 rna, Pml rna, Imp3 rna, Polr2d rna, Bst2 rna, Emd rna, 2010204K13Rik rna, D4Wsu53e rna, Lrrc71 rna, Rcl1 rna, Arhgap23 rna, Ahcy rna, Bhlhe40 rna, Cyb5r1 rna, Bag3 rna, Ivns1abp rna, Lphn1 rna, Ak2 rna, Spcs3 rna, Tug1 rna, Nedd8 rna, B4galt1 rna, Pitpnm2 rna, 2410001C21Rik rna, Actc1 rna, Rasal1 rna, Rnf123 rna, TDPOZ1 rna, 1300001I01Rik rna, Xrcc6bp1 rna, Rer1 rna, Cyb5b rna, Pcnp rna, Stmn1 rna, Nup62 rna, Gna11 rna, Ncapd2 rna, Dpp7 rna, Vipas39 rna, Arfgap1 rna, Cd72 rna, Mll2 rna, Klhdc2 rna, Mll3 rna, Rmnd1 rna, 2810008D09Rik rna, Wdr77 rna, Slc35c2 rna, Tlk2 rna, Pdcd6 rna, Irf3 rna, Rgl2 rna, Rrnad1 rna, Clk1 rna, BC005624 rna, Zcchc17 rna, Fermt3 rna, Dync1li1 rna, Ing4 rna, Ace rna, Mettl22 rna, Tef rna, Dnaja3 rna, Pafah1b3 rna, Pdcd11 rna, Atp2a1 rna, Sall1 rna, Ctsa rna, Atg4d rna, Rbm6 rna, Slc25a12 rna, Psmb7 rna, Dctn2 rna, Ino80 rna, Chtop rna, Fbxl3 rna, Bmi1 rna, Csnk1d rna, Arl1 rna, Clcn4-2 rna, Tuba3a rna, Oxct1 rna, Trim25 rna, Tbc1d23 rna, Pnp rna, Mbtd1 rna, Trim11 rna, Akt3 rna, Kif1c rna, Prpsap1 rna, Smap2 rna, Larp1 rna, Olfr456 rna, Supt4h1 rna, Spata2 rna, Uhrf1bp1l rna, Sae1 rna). rna immunoprecipitation, B cell, spleen, PMID 23553835
Tal1 interacts with Rbm38 (physical association; Rbm38 dna). chromatin immunoprecipitation assay, hematopoietic progenitor cell, hematopoietic cell line, PMID 19346495